# UDP-N-acetylmuramoyl-L-alanyl-D-glutamate---L-lysine ligase
EC 6.3.2.7
Class: Ligases > Forming carbon-nitrogen bonds > Acid-D-amino-acid ligases (peptide synthases)
Systematic name: UDP-N-acetyl-alpha-D-muramoyl-L-alanyl-D-glutamate:L-lysine gamma-ligase (ADP-forming)
Also called: MurE synthetase; UDP-N-acetylmuramoyl-L-alanyl-D-glutamyl-L-lysine synthetase; uridine diphospho-N-acetylmuramoylalanyl-D-glutamyllysine synthetase; UPD-MurNAc-L-Ala-D-Glu:L-Lys ligase; UDP-N-acetylmuramoyl-L-alanyl-D-glutamate:L-lysine gamma-ligase (ADP-forming)

Reaction
- ATP + UDP-N-acetyl-alpha-D-muramoyl-L-alanyl-D-glutamate + L-lysine = ADP + phosphate + UDP-N-acetyl-alpha-D-muramoyl-L-alanyl-gamma-D-glutamyl-L-lysine

Reactions in KEGG
- ATP + UDP-N-acetylmuramoyl-L-alanyl-D-glutamate + L-Lysine <=> ADP + Orthophosphate + UDP-N-acetylmuramoyl-L-alanyl-gamma-D-glutamyl-L-lysine (R02786)

Substrates
- ATP; UDP-N-acetyl-alpha-D-muramoyl-L-alanyl-D-glutamate; L-lysine

Products
- ADP; phosphate; UDP-N-acetyl-alpha-D-muramoyl-L-alanyl-gamma-D-glutamyl-L-lysine

Pathways
- Peptidoglycan biosynthesis (map00550)
- Metabolic pathways (map01100)

Comment
- Involved in the synthesis of a cell-wall peptide in bacteria. This enzyme adds lysine in some Gram-positive organisms; in others and in Gram-negative organisms EC 6.3.2.13 (UDP-N-acetylmuramoyl-L-alanyl-D-glutamate---2,6-diaminopimelate ligase) adds 2,6-diaminopimelate instead.

Orthologs
- UDP-N-acetylmuramoyl-L-alanyl-D-glutamate-L-lysine ligase (murE, K05362)

History
- EC 6.3.2.7 created 1961, modified 2002

References
- Ito E and Strominger JL. Enzymatic synthesis of the peptide in bacterial uridine nucleotides. I. Enzymatic addition of L-alanine, D-glutamic acid, and L-lysine. J Biol Chem 237:2689-2695 (1962)
- van Heijenoort J. Recent advances in the formation of the bacterial peptidoglycan monomer unit. Nat Prod Rep 18:503-19 (2001) PMID:11699883
